Pathway figure: Major signaling pathways regulating multiple types of PCD in flap necrosis
Paper: Targeting Programmed Cell Death in Flap Ischemia/Reperfusion Injury. Shengyue Liu, et al. Biomolecules. 2025 Jul;15(7). PMC12292106, F3
Text mining of the figure suggests these Homo sapiens genes: GPR137, MTOR, TFEB, TFE3, TLR4, KEAP1, SLC7A11, NLRP3, CGAS

Caption: Major signaling pathways regulating multiple types of PCD in flap necrosis. By utilizing different drugs, the activation of the AMPK/NF-κB/NRF2/STING signaling pathways can be modulated to suppress programmed cell death, as well as the production of inflammatory cytokines and reactive oxygen species (ROS), thereby effectively inhibiting flap necrosis
